MNXR102324: Platelet-activating factor acetylhydrolase

Reaction: 1-alkyl 2-lysoglycerol 3-phosphocholine (MNXM162792) + acetate (MNXM26) = 1-alkyl 2-acteylglycerol 3-phosphocholine (MNXM162883) + H2O (WATER)
Not balanced or not checked.

The same reaction in each source database:
- BiGG PAFH_cho (Platelet-activating factor acetylhydrolase): Acetate + H+ + 1-alkyl 2-lysoglycerol 3-phosphocholine = H2O H2O + 1-alkyl 2-acteylglycerol 3-phosphocholine
- BiGG PAFHe_cho (Platelet-activating factor acetylhydrolase): Acetate + H+ + 1-alkyl 2-lysoglycerol 3-phosphocholine = H2O H2O + 1-alkyl 2-acteylglycerol 3-phosphocholine
